Starch metabolism
Arabidopsis thaliana pathway, WikiPathways WP2622
Classified as: starch biosynthetic pathway

This pathways describes the synthesis and degradation reactions of starch in the chloroplast.The metabolic link with the Calvin-Benson Cycle, Sucrose Metabolism and Glycolysis are indicated.
Protein identifiers for A. thaliana are from UNIPROT.
The pathway is inspired from information drawn for Plant Physiology (Taiz and Zeiger) Third Edition and KEGG Pathways.

Interactions:
- [Calvin-Benson Cycle] [nucleus] -> fructose 1,6-bisphosphate [nucleus] (dashed line)
- fructose 1,6-bisphosphate [nucleus] + H₂O [nucleus] => fructose 6-phosphate [nucleus] + Pi [nucleus] (catalysed by FBP (HCEF1) [nucleus]; WikiPathways R00762_p)
- fructose 6-phosphate [nucleus] => glucose 6-phosphate [nucleus] (catalysed by PGI1 [nucleus]; WikiPathways R02740_p)
- glucose 6-phosphate [nucleus] -> ([Sucrose Metabolism], [Glycolysis]) (dashed line)
- starch [nucleus] + Pi [nucleus] => glucose 1-phosphate [nucleus] + starch [nucleus] (catalysed by PHS1 [nucleus]; KEGG Reaction R02111)
- glucose 1-phosphate [nucleus] + ATP [nucleus] => ADP-glucose [nucleus] + PPi [nucleus] (catalysed by (APL2, APL3, ADG2 (APL1), APS1 (ADG1)); KEGG Reaction R00948)
- glucose 1-phosphate [nucleus] <=> glucose 6-phosphate [nucleus] (catalysed by PGMP [nucleus]; WikiPathways R00959_p)
- ADP-glucose [nucleus] + starch [nucleus] => starch [nucleus] + ADP [nucleus] (catalysed by (SS1, SS2, SS3); KEGG Reaction R02421)

Genes and proteins (11): PHS1, PGI1, PGMP, HCEF1, SS1, SS2, SS3, APL2, APL3, APL1, ADG1

Metabolites: glucose 1-phosphate, ADP-glucose, starch, glucose 6-phosphate, Pi, fructose 1,6-bisphosphate, fructose 6-phosphate, H₂O, ATP, PPi, ADP

Linked pathways: Sucrose Metabolism; Glycolysis; Calvin-Benson Cycle
Diagram labels: Chloroplast
References:
- Abhijit Karve et al. (2008) Expression and evolutionary features of the hexokinase gene family in Arabidopsis Planta. PMID 18481082